# palmitoyl-CoA hydrolase
KEGG reaction R01274

Equation
Palmitoyl-CoA + H2O <=> CoA + Hexadecanoic acid

Compounds
- H2O (C00001, H2O)
- CoA (C00010, C21H36N7O16P3S)
- Palmitoyl-CoA (C00154, C37H66N7O17P3S)
- Hexadecanoic acid (C00249, C16H32O2)

Substrate-product pairs
- CoA / Palmitoyl-CoA (RC00004)
- Palmitoyl-CoA / Hexadecanoic acid (RC00014)

Pathways
- Fatty acid elongation (map00062)
- Biosynthesis of unsaturated fatty acids (map01040)
- Metabolic pathways (map01100)
- Fatty acid metabolism (map01212)

Enzymes
- palmitoyl-CoA hydrolase (EC 3.1.2.2)
- acyl-CoA hydrolase (EC 3.1.2.20)
- palmitoyl[protein] hydrolase (EC 3.1.2.22)
- (EC 3.1.2.-)

Orthologs
- acyl-coenzyme A thioesterase 1/2/4 (ACOT1_2_4, K01068): human ACOT2, ACOT7, ACOT4, ACOT1; budding yeast TES1; Arabidopsis AT1G01710, AT4G00520
- palmitoyl-protein thioesterase (PPT, K01074): human PPT1, PPT2; Arabidopsis AT3G60340, AT4G17470, AT4G17480, AT4G17483, AT5G47330, AT5G47340, AT5G47350
- acyl-CoA thioesterase I (tesA, K10804): E. coli tesA
- acyl-CoA thioesterase II (tesB, K10805): E. coli tesB
- acyl-CoA thioesterase (yciA, K10806): E. coli yciA
- acyl-coenzyme A thioesterase 7 (ACOT7, K17360): human ACOT7

Cross-references
- RHEA: 16648

References
- Barnes EM Jr and Wakil SJ. Studies on the mechanism of fatty acid synthesis. XIX. Preparation and general properties of palmityl thioesterase. J Biol Chem 243:2955-62 (1968) PMID:4871199
- Bonner WM and Bloch K. Purification and properties of fatty acyl thioesterase I from Escherichia coli. J Biol Chem 247:3123-33 (1972) PMID:4554913
- Barnes EM Jr. Long-chain fatty acyl thioesterases I and II from Escherichia coli. Methods Enzymol 35:102-9 (1975) PMID:235694
- Barnes EM Jr et al. Purification and properties of a palmityl thioesterase II from Escherichia coli. J Biol Chem 245:3122-8 (1970) PMID:4914740
